L-Phenylalanyl-tRNA(Phe) (cpd12335) in ModelSEED biochemistry

formula C24H33NO17P2R3, charge -1, mass 399.0

KEGG C03511; BiGG phetrna

Formed in:
- ATP + L-Phenylalanine + tRNA(Phe) <=> PPi + AMP + H+ + L-Phenylalanyl-tRNA(Phe) (rxn06444, EC 6.1.1.20)
- ATP [inside] + L-Phenylalanine [outside] + tRNA(Phe) [outside] <=> PPi [outside] + AMP [outside] + H+ [outside] + L-Phenylalanyl-tRNA(Phe) [outside] (rxn12973)
Consumed in:
- 4.2 ATP + 0.05 L-Lysyl-tRNA + 0.13 L-Alanyl-tRNA + 0.07 L-Leucyl-tRNA + 0.03 L-Arginyl-tRNA + 0.04 Gln-tRNA(Gln) + 0.2 Glycyl-tRNA(Gly) + 0.02 L-Methionyl-tRNA + 0.04 L-Seryl-tRNA(Ser) + 0.08 L-Valyl-tRNA(Val) + 0.04 L-Prolyl-tRNA(Pro) + 0.02 L-Tyrosyl-tRNA(Tyr) + 0.04 L-Aspartyl-tRNA(Asp) + 0.04 L-Glutamyl-tRNA-Glu + 0.01 L-Histidyl-tRNA(His) + 0.05 L-Threonyl-tRNA(Thr) + 0.02 L-Cysteinyl-tRNA(Cys) + 0.05 L-Isoleucyl-tRNA(Ile) + 0.04 Asn-tRNA(Asn) + 0.02 L-Phenylalanyl-tRNA(Phe) + 0.01 L-Tryptophanyl-tRNA(Trp) <=> 4.2 ADP + 4.2 Phosphate + 0.0988 Protein + 0.02 tRNA(Tyr) + 0.13 tRNA(Ala) + 0.03 tRNA(Arg) + 0.04 tRNA(Asn) + 0.04 tRNA(Asp) + 0.02 tRNA(Cys) + 0.04 tRNA(Gln) + 0.04 tRNA-Glu + 0.2 tRNA(Gly) + 0.01 tRNA(His) + 0.05 tRNA(Ile) + 0.07 tRNA(Leu) + 0.05 tRNA(Lys) + 0.02 tRNA(Met) + 0.02 tRNA(Phe) + 0.04 tRNA(Pro) + 0.04 tRNA(Ser) + 0.05 tRNA(Thr) + 0.01 tRNA(Trp) + 0.08 tRNA(Val) (rxn12192)
- 19974 H2O + 19944 GTP + 1083 L-Alanyl-tRNA + 777 L-Leucyl-tRNA + 449 L-Arginyl-tRNA + 524 Gln-tRNA(Gln) + 934 Glycyl-tRNA(Gly) + 257 L-Methionyl-tRNA + 598 L-Seryl-tRNA(Ser) + 596 L-Valyl-tRNA(Val) + 436 L-Prolyl-tRNA(Pro) + 253 L-Tyrosyl-tRNA(Tyr) + 660 L-Aspartyl-tRNA(Asp) + 612 L-Glutamyl-tRNA-Glu + 177 L-Histidyl-tRNA(His) + 566 L-Threonyl-tRNA(Thr) + 107 L-Cysteinyl-tRNA(Cys) + 506 L-Isoleucyl-tRNA(Ile) + 507 Asn-tRNA(Asn) + 330 L-Phenylalanyl-tRNA(Phe) + 125 L-Tryptophanyl-tRNA(Trp) + 505 L-Lysine-tRNA (Lys) <=> 19944 Phosphate + 19944 GDP + 28346 H+ + 253 tRNA(Tyr) + 1083 tRNA(Ala) + 449 tRNA(Arg) + 507 tRNA(Asn) + 660 tRNA(Asp) + 107 tRNA(Cys) + 524 tRNA(Gln) + 612 tRNA-Glu + 934 tRNA(Gly) + 177 tRNA(His) + 506 tRNA(Ile) + 777 tRNA(Leu) + 505 tRNA(Lys) + 257 tRNA(Met) + 330 tRNA(Phe) + 436 tRNA(Pro) + 598 tRNA(Ser) + 566 tRNA(Thr) + 125 tRNA(Trp) + 596 tRNA(Val) + protein for shewanella MR-1 (aerobic growth) (rxn13742)
- L-Phenylalanyl-tRNA(Phe) <=> tRNA(Phe) + L-Phenylalanine_biomass (rxn31129)
- L-Phenylalanyl-tRNA(Phe) <=> tRNA(Phe) + C00079_biomass (rxn31622)
- L-Leucyl-tRNA + L-Phenylalanyl-tRNA(Phe) <=> tRNA(Leu) + tRNA(Phe) + Cyclo(L-leucyl-L-phenylalanyl) (rxn40165, EC 2.3.2.20)
- L-Phenylalanyl-tRNA(Phe) + an N-terminal L-alpha-aminoacyl-[protein] <=> tRNA(Phe) + an N-terminal L-phenylalanyl-L-alpha-aminoacyl-[protein] (rxn51761)